Organism: Homo sapiens
Category: Metabolic

## Description
Ferrous fumarate is a drug that is not metabolized by the human body as determined by current research and biotransformer analysis. Ferrous fumarate passes through the liver and is then excreted from the body mainly through the kidney.

## Proteins
Solute carrier organic anion transporter family member 1B1 (SLCO1B1, Q9Y6L6)

## Compounds and other labels in the diagram
Liver

## References
PMID 29126136

Pathway: Ferrous fumarate Drug Metabolism (PW132207)